Curated chemical-gene interactions, Comparative Toxicogenomics Database
Organism: Bos taurus

The compound binds to protein:
- LTF (PMID 16936800)

The compound results in increased activity of protein:
- SOD1 (PMID 16804677)

Interactions in context:
- the compound inhibits the reaction [PON1 protein results in increased metabolism of Paraoxon] (PMID 24563030)
- [Iron, Dietary results in decreased expression of SLC11A2 protein] which results in decreased transport of the compound (PMID 20105537)

Effects on cell and tissue processes:
- 1-(2-(3-(4-methoxyphenyl)propoxy)-4-methoxyphenylethyl)-1H-imidazole inhibits the reaction [[ADCYAP1 protein modified form results in increased manganese ion transmembrane transport] which results in increased uptake of the compound], in Adrenal Medulla, Chromaffin Cells, Cells, Cultured (PMID 12183654)
- 1-(2-(3-(4-methoxyphenyl)propoxy)-4-methoxyphenylethyl)-1H-imidazole inhibits the reaction [[Thapsigargin results in increased manganese ion transmembrane transport] which results in increased uptake of the compound], in Adrenal Medulla, Chromaffin Cells, Cells, Cultured (PMID 12183654)
- 5-nitro-2-(3-phenylpropylamino)benzoic acid inhibits the reaction [[Thapsigargin results in increased manganese ion transmembrane transport] which results in increased uptake of the compound], in Adrenal Medulla, Chromaffin Cells, Cells, Cultured (PMID 12183654)
- [ADCYAP1 protein modified form results in increased manganese ion transmembrane transport] which results in increased abundance of the compound, in Adrenal Medulla, Chromaffin Cells, Cells, Cultured (PMID 12183654)
- alpha-naphthoflavone inhibits the reaction [[Thapsigargin results in increased manganese ion transmembrane transport] which results in increased uptake of the compound], in Adrenal Medulla, Chromaffin Cells, Cells, Cultured (PMID 12183654)
- [Digitonin results in increased manganese ion transmembrane transport] which results in increased abundance of the compound, in Adrenal Medulla, Chromaffin Cells, Cells, Cultured (PMID 12183654)
- Econazole inhibits the reaction [[ADCYAP1 protein modified form results in increased manganese ion transmembrane transport] which results in increased uptake of the compound], in Adrenal Medulla, Chromaffin Cells, Cells, Cultured (PMID 12183654)
- Econazole inhibits the reaction [[Thapsigargin results in increased manganese ion transmembrane transport] which results in increased uptake of the compound], in Adrenal Medulla, Chromaffin Cells, Cells, Cultured (PMID 12183654)
- Flufenamic Acid inhibits the reaction [[Thapsigargin results in increased manganese ion transmembrane transport] which results in increased uptake of the compound], in Adrenal Medulla, Chromaffin Cells, Cells, Cultured (PMID 12183654)
- [KNG1 protein modified form results in increased manganese ion transmembrane transport] which results in increased abundance of the compound, in Adrenal Medulla, Chromaffin Cells, Cells, Cultured (PMID 12183654)
- LOE 908 inhibits the reaction [[ADCYAP1 protein modified form results in increased manganese ion transmembrane transport] which results in increased uptake of the compound], in Adrenal Medulla, Chromaffin Cells, Cells, Cultured (PMID 12183654)
- LOE 908 inhibits the reaction [[Thapsigargin results in increased manganese ion transmembrane transport] which results in increased uptake of the compound], in Adrenal Medulla, Chromaffin Cells, Cells, Cultured (PMID 12183654)
- Masoprocol inhibits the reaction [[Thapsigargin results in increased manganese ion transmembrane transport] which results in increased uptake of the compound], in Adrenal Medulla, Chromaffin Cells, Cells, Cultured (PMID 12183654)
- Niflumic Acid inhibits the reaction [[Thapsigargin results in increased manganese ion transmembrane transport] which results in increased uptake of the compound], in Adrenal Medulla, Chromaffin Cells, Cells, Cultured (PMID 12183654)
- Protons inhibits the reaction [[Thapsigargin results in increased manganese ion transmembrane transport] which results in increased abundance of the compound], in Adrenal Medulla, Chromaffin Cells, Cells, Cultured (PMID 12183654)
- Protons promotes the reaction [[ADCYAP1 protein modified form results in increased manganese ion transmembrane transport] which results in increased abundance of the compound], in Adrenal Medulla, Chromaffin Cells, Cells, Cultured (PMID 12183654)
- [Thapsigargin results in increased manganese ion transmembrane transport] which results in increased abundance of the compound, in Adrenal Medulla, Chromaffin Cells, Cells, Cultured (PMID 12183654)
- the compound affects positive regulation of male gonad development, in Genitalia, Male (PMID 24897786)

Compound: Manganese (MeSH D008345)
